Organism: Homo sapiens

Regulation collected from pathway and interaction resources:
1. PMAIP1 (Phorbol-12-myristate-13-acetate-induced protein 1) inhibits [this gene product] [SPIKE; PMID 15694340]
2. STAT3 (Signal transducer and activator of transcription 3) activates [this gene product] [SPIKE; PMID 17129668]
3. FOXP3 (Forkhead box protein P3) regulates transcription of [this gene product] [HTRIdb; PMID 20554955]
4. Binding partners, no direction known: BYSL [HuRI, InnateDB, IntAct; PMID 25416956, 27107012, 32296183]; CUL3 [HuRI, IntAct; PMID 31515488, 32296183]; FAM167A [HINT, HuRI, IntAct; PMID 33961781, 31515488, 32296183]; GAGE1 [HINT, HuRI; PMID 33961781]; GAGE10 [HuRI, IntAct; PMID 32296183]; GAGE12F [HuRI, Lit-BM-17; PMID 23029259]; GAGE12G [HuRI, Lit-BM-17; PMID 23029259]; GAGE12I [HINT, InnateDB, Lit-BM-17; PMID 23029259, 16189514]; [this gene product] [HuRI, IntAct; PMID 27107012, 32296183]; KAT5 [HuRI, IntAct; PMID 27107012, 32296183]; MID1 [HINT, HuRI, IntAct; PMID 25910212, 31515488, 32296183]; PAX4 [HuRI, IntAct; PMID 25910212, 32296183]; PBXIP1 [HINT, HuRI, IntAct; PMID 33961781, 32296183]; QRICH1 [HuRI, IntAct; PMID 27107012, 32296183]; XAGE2 [HINT, HuRI, IntAct; PMID 33961781, 32296183]; XAGE3 [HINT, HuRI, IntAct; PMID 33961781, 31515488, 32296183]

Intercellular roles and location: intracellular

Target: GMCL1
Identifier: Q96IK5
Protein name: Germ cell-less protein-like 1